Reaction: hexadecanoate + Lysophosphatidylcholine (homo sapiens, C16:0) cytosol = Phosphatidylcholine (homo sapiens, C16:0, C16:0) + H2O
Not balanced or not checked.
Compounds:
- hexadecanoate (MNXM108; chebi:7896), C16H31O2, charge -1, SMILES CCCCCCCCCCCCCCCC(=O)[O-]
- Lysophosphatidylcholine (homo sapiens, C16:0) cytosol (MNXM146409; biggM:lpchol_hs_16_0)
- Phosphatidylcholine (homo sapiens, C16:0, C16:0) (MNXM147266; biggM:pchol_hs_16_0_16_0)
- H2O (WATER; mnx:WATER), H2O, charge 0, SMILES [H]O[H]

The same reaction in each source database:
- BiGG: H+ + Hexadecanoate (n-C16:0) + Lysophosphatidylcholine (homo sapiens, C16:0) cytosol = H2O H2O + Phosphatidylcholine (homo sapiens, C16:0, C16:0)

Names: Phospholipase A2 (C16:0,C16:0)

Source identifiers: BiGG PLA2_2_16_0_16_0
MetaNetX MNXR102879
